Caption: A manually chosen section of the network capturing source regulators, Hog pathway components, and Rck2 shown, as described in and the key. The figure also shows three constituent proteins that are predicted targets of our method and whose physical interaction with source regulators we validated by co-immunoprecipitation (dashed lines).
Paper: Network inference reveals novel connections in pathways regulating growth and defense in the yeast salt response. Matthew E. MacGilvray, et al. PLoS Comput Biol. 2018 May;13(5):e1006088. PMC5940180, Fig 5
Pathway figure: Network inference reveals novel connections in pathways regulating growth and defense in the yeast salt response
